# TM4SF5-mTOR-SLC38A9 complex

Organism: Homo sapiens
Source: CORUM
Cell line: HEK293FT cell
Purification: coimmunoprecipitation
Reference: PMID 30956113

Upon arginine depletion, TM4SF5 localizes mostly to the plasma membrane but upon arginine sufficiency, TM4SF5 translocated to LAMP-positive lysosomes to bind mTOR and SLC38A9. This indicates, that TM4SF5 functions as arginine sensor. TM4SF5 directly binds free L-arginine via its extracellular loop possibly for the efflux.(PMID:30956113)

Subunits (3):
- SLC38A9 (solute carrier family 38 member 9): Neutral amino acid transporter 9
- TM4SF5 (transmembrane 4 L six family member 5): Transmembrane 4 L6 family member 5
- MTOR (mechanistic target of rapamycin kinase): Serine/threonine-protein kinase mTOR

Functions: lysosomal membrane; TOR signaling
